Receptor: Sema4f
Organism: Mus musculus
Protein name: Semaphorin-4F

Ligands in cell-cell communication lists:
Nrp2 (Neuropilin-2): listed by Baccin 2020, OmniPath ligrecextra; most lists have ligand and receptor the other way round; membrane ligand; curators' verdict: not expressed; PMID 9856463